MNXR136638: PPM-mycolate-synthase

Reaction: M_PPM_keto_mycolate__1_cyclopropanated_rings (MNXM12165) = M_Polyprenyl_mannose (MNXM3301) + Keto mycolate (1 cyclopropanated rings) (MNXM5196)
Not balanced or not checked.

The same reaction in each source database:
- ModelSEED rxn11362 (PPM-mycolate-synthase; PPMMS4; PPM_mycolate_synthase): keto mycolate (1 cyclopropanated rings) + M_Polyprenyl_mannose = M_PPM_keto_mycolate__1_cyclopropanated_rings
